Subunit: UTP4
Organism: Homo sapiens

Complexes listed under this subunit:
- UTP A complex: WDR75, UTP15, UTP4, MYBBP1A, HEATR1 [Compleat; PMID 14759368]
- UTP-A complex: WDR43, WDR75, UTP15, UTP4, HEATR1, NOL11 [ComplexPortal; PMID 35441050, 14755292, 22916032, 34516797]